Indomethacin
Pimephales promelas, Comparative Toxicogenomics Database, MeSH D007213

Indomethacin results in increased expression of mRNA:
- ABHD10A, ABHD14A, ABITRAM, ACAD11, ACAT1, ACBD4, ACLYA, ACOT7, ACOXL, ACP1, ACP5A, ACP6, ACSF2, ACTR10, ADAD1, ADAL, ADAM15, ADAT3, ADCK2, ADCY2B, ADHFE1, ADIPOQA, ADM2A, ADRA1AB, AGMO, AIMP1, AKIP1, AKR1A1B, AKR1B1, ALG5, ALKBH1, AMOTL2B, ANAPC11, ANAPC15, ANKRD10A, ANKRD16, ANKRD45, ANO10A, ANO11, ANTKMT, ANXA5B, APIP, ARHGAP20, ARID1B, ARL14EP, ARL4AA, ARMC10, ARMC1L, ARNT2, ARPP19B, ASB12A, ASB6, ATG10, ATG16L1, ATG3, ATG4DA, ATL3, ATOX1, ATP5F1E, ATP5MC3B, ATP5MEA, ATP5MF, ATP5PD, ATP5PF, ATP6V1C1A, ATP6V1F, ATP8B4, ATXN1L, B3GNT7, BAIAP2L2B, BBS5, BCO1, BIDA, BIRC2, BIRC5A, BLOC1S1, BLOC1S3, BORCS5, BPNT2, BTBD6B, BTD, BTF3, BTG4, BUB3, BXDC2, C1D, C8B, CACNG1B, CALN1, CARS2, CASD1, CASP3A, CASP8L1, CASQ2, CCDC115, CCDC12, CCDC126, CCDC28A, CCDC80, CCDC83, CCL19B, CCNG1, CCNL1B, CCZ1, CD99, CDC40, CDC45, CDC73, CDCA4, CDCA8, CDHR1A, CDK16, CDK4, CDK5RAP3, CDKL1, CENPO, CENPW, CEP41, CEP43, CERS2A, CFAP20, CFAP52, CFL1L, CGA, CHCHD10, CHCHD4A, CHMP2BB, CHMP3, CHP1, CHRD, CHRNB1, CHRNB4, CHRND, CHST8, CHSY3, CHTOPB, CHURC1, CIAO2A, CIAPIN1, CIB2, CIMIP2B, CISD1, CITED2, CKS1B, CLDN34A, CLDND, CLDNI, CLIP3, CLPP, CLTA (PMID 28201806)
- CNEP1R1, CNN1A, CNPY1, CNPY2, CNPY3, COL11A2, COL19A1, COLEC11, COMMD7, COMMD9, COPS5, COPZ2, COQ5, COQ9, COX14, COX16, COX17, COX4I1, COX6B2, COX7A2A, COX7C, CPE, CPLX3A, CPVL, CRABP1A, CRABP2A, CRATB, CRYBA1B, CRYBA1L1, CRYGM4, CRYGM5, CRYGN2, CRYL1, CSK, CTDNEP1A, CTNNBIP1, CTNS, CTU2, CYB5R1, CYB5R4, CYP11A1.2, CYP27C1, CYP2P8, CYP51, CYP7B1, CYSLTR2B, CYYR1, DAD1, DAP3, DCAF13, DCAF7, DCPH1, DCTN3, DCTN5, DCXR, DDX11, DDX39B, DECR2, DERA, DERL1, DERL2, DEXI, DHCR24, DHDDS, DHPS, DHRS13A.1, DHRS9, DLEC1, DMRT3A, DNAAF1, DNAJB13, DNAJC3B, DNM3A, DOK6, DOLPP1, DPCD, DPH2, DPH6, DPP7, DRD4A, DRG2, DTYMK, DYM, DYNLT3, EAPP, ECHDC3, ECSIT, EEF2K, EEFSEC, EFNA1A, EGFLAM, EGLN3, EHD1B, EIF1AD, EIF2A, EIF2B1, EIF2B4, EIF2S1A, EIF3D, EIF3F, EIF3HA, EIF4A1A, EIF4E2RS1, EIF4EBP1, ELOVL2, ELP5, EMC3, EMC6, EMG1, ENO3, ENO4, ENOPH1, ENPP4, ENTPD2A.1, ENTR1, EPD, EPDR1, EPHA6, EPHB3A, EPHX5, EPN2, ERBB3A, ERCC2, ERFL3, ERH, ERO1A, ERP27, ERP44, ESD, ETFB, ETHE1, ETV7, EVLB, EXOSC2, EXOSC5, EXT1A, F11R.1, FAAP24, FAM151B, FAM221A, FAM222A, FAM3C, FANCE, FAUB, FBXO15, FBXO3, FBXO30B, FBXO32, FBXO38, FBXO41 (PMID 28201806)
- FBXO44, FCF1, FDFT1, FDX2, FEN1, FGFR1OP2, FKBP1AA, FLAD1, FOXB2, FOXG1A, FOXN4, FOXP4, FRRS1B, FTO, FZD8B, GAD1B, GALE, GALNT1, GALR2B, GAPDHS, GBP, GCH2, GCSHB, GDAP1L1, GDAP2, GEMIN4, GET1, GET4, GH1, GHITM, GINS2, GINS3, GLB1, GLCEA, GLIS3, GLO1, GLRX2, GLRX5, GMFB, GMPPAA, GNB1L, GNPDA2, GOSR2, GPATCH8, GPC1A, GPM6AB, GPN1, GPR157, GPR31, GRID2IPA, GRPEL1, GRSF1, GSKIP, GSTT1B, GTF2H1, GTF2H2, GTF2H4, GTF3C5, GTF3C6, GUCD1, GUCY1A1, GUK1A, HAPLN1A, HAT1, HAUS7, HAVCR1, HDAC5, HER4.5, HIBADHB, HIF1AN, HINT3, HMBSA, HOMER3, HOOK1, HOXA1A, HOXA2B, HOXA3A, HOXC5A, HOXC6A, HPDL, HS3ST3L, HSD17B7, HSDL1, HSDL2, HSP90B1, HTR1AB, HTR2AB, HTRA1A, HUG, ICN, ID1, IFI30, IFI35, IFNGR2, IFT57, IFT70, ILF2, ILLR1, IMP4, INHBAB, INSIG1, INTS9, IP6K1, IPO9, IQCH, IQCK, IRF7, ISCA1, ISG15, ITGA3A, ITGB5, JOSD1, JPH2, KANSL1B, KAT5A, KATNAL1, KATNBL1, KBTBD7, KCNC3B, KCNJ12B, KCNJ1A.1, KCTD8, KIF21B, KIF26BA, KIF6, KIN, KISS1RA, KLC2, KLF5A, KLF9, KLHL25, KLHL31, KOP, KPNA7, KPTN, KRCP, KYAT1, LAMA5, LARGE2, LARP4B, LBH, LCORL, LETMD1, LGR4, LHFPL4B, LIN37, LINGO4A, LIPG, LPCAT3, LRRC23 (PMID 28201806)
- LRRC42, LRRC59, LRRTM1, LSM12B, LSM6, LSM7, LSS, LYRM7, LYRM9, M1AP, MAD2L1, MAK16, MAP3K8, MAP6A, MAP7D3, MAPRE1A, MARCKSB, MARCKSL1A, MASP1, MAT2AL, MBPA, MCAT, MCFD2, MCM5, MCTP2B, MDH1B, MED19A, MED22, MED4, MEF2CB, METTL1, METTL22, METTL2A, METTL5, METTL9, MGAT1A, MICAL3B, MICOS10, MINDY3, MINPP1A, MIPA, MIX23, MLYCD, MMGT1, MOB1BA, MOCS2, MOCS3, MRM2, MRPL1, MRPL10, MRPL17, MRPL18, MRPL20, MRPL35, MRPL38, MRPL4, MRPL41, MRPL45, MRPL46, MRPL48, MRPL53, MRPL9, MRPS11, MRPS18A, MRPS18C, MRPS22, MRPS30, MRPS34, MRPS6, MRPS7, MSRB1A, MTBL, MTMR10, MTMR9, MTRF1, MTRR, MTX2, MUC3A, MVDA, MYBPC3, MYCBP, MYCLB, MYDGF, MYG1, MYH6, MYOC, MZT2B, NACC1, NALF2, NATD1, NBN, NCBP2, NDFIP1L, NDUFA1, NDUFA11, NDUFA12, NDUFA13, NDUFA5, NDUFA8, NDUFA9A, NDUFAB1A, NDUFAF4, NDUFAF6, NDUFB10, NDUFB11, NDUFB2, NDUFB5, NDUFB6, NDUFS1, NDUFS3, NDUFS4, NDUFS5, NDUFS8A, NDUFV2, NECAP1, NEK1, NELFCD, NFIA, NFKBIE, NFYBA, NINJ2, NKPD1, NLGN4XA, NLK2, NME7, NOB1, NOL7, NOSIP, NOXA1, NPC2, NPFFR1L3, NPM2A, NPTX2B, NSL1, NSMCE2, NSMCE4A, NSUN2, NSUN3, NTMT1, NUBP1, NUDCD2, NUDT14, NUDT17, NUDT21, NXPH2B, NYAP2A, OAFA, OARD1, OLA1, OLFCK2 (PMID 28201806)
- OPCML, ORC3, ORC6, OTPA, OTUD3, OXNAD1, P2RY1, P3H1, P3H2, PAICS, PAIP1, PAK1IP1, PALD1B, PAM16, PANX1A, PAQR5A, PARK7, PARP12B, PARVAA, PATZ1, PAX1B, PAXIP1, PCDH15A, PCDH2A22, PCGF6, PCMTL, PCNA, PDCD4A, PDIA4, PDSS2, PELI2, PEMT, PEX11A, PEX11G, PEX16, PEX19, PEX26, PFDN1, PFDN5, PGK1, PGLYRP5, PGLYRP6, PGPEP1, PHB, PHB2A, PHC3, PHF5A, PIGM, PIGN, PIGS, PIK3CG, PITPNAA, PITPNBL, PKD1L3, PKN1B, PKP2, PLA1A, PLA2G12B, PLEKHA7A, PLEKHF2, PLEKHG7, PLEKHM1, PLPP6, PLXDC2, PMS2, PNKP, PNO1, POC1B, POFUT1, POGLUT1, POLR1C, POLR1H, POLR2H, POLR2I, POLR2J, POMK, POMP, POMT1, PON2, PPCDC, PPCS, PPIL3, PPP1CAB, PPP1R7, PRDX4, PRELID1A, PREP, PRKACAA, PRKAR1B, PRKCBB, PRKCEA, PRKRA, PRPF18, PRTFDC1, PSIP1, PSMA3, PSMA5, PSMA8, PSMB3, PSMB4, PSMD13, PSMD5, PSMD7, PSMG1, PSMG2, PTGES, PTGES3B, PTK6A, PTPMT1, PTPRO, PTRH1, PUS7L, R3HDM4, RAB3AA, RAB3AB, RAB9A, RABEPK, RABGGTB, RABL2, RABL3, RABL6A, RAC3A, RACGAP1, RAD54L, RAD9A, RAD9B, RAN, RANBP1, RANGRF, RAP1AA, RBBP8, RBCK1, RBFA, RBMS1A, RBPJB, RBSN, RCC1L, RCN1, RDH10B, RER1, RFC4, RFC5, RFK, RFX1A, RIC3B, RIMS2A, RMI2, RMND1, RNF114, RNF128A (PMID 28201806)
- RNF185, RNF34A, RNF7, RNFT2, ROMO1, ROPN1L, ROS1, RP9, RPL10A, RPL11, RPL12, RPL14, RPL18, RPL22, RPL23, RPL23A, RPL24, RPL27, RPL27A, RPL28, RPL30, RPL34, RPL36, RPL36A, RPL38, RPL39, RPL5A, RPL7L1, RPLP2, RPP14, RPS10, RPS12, RPS13, RPS16, RPS18, RPS19, RPS23, RPS24, RPS27A, RPS3, RPS3A, RPS5, RPS9, RPUSD4, RRAGA, RRM2, RSL24D1, RSPH14, S100A1, S1PR1, SAP30BP, SARS1, SARS2, SC, SCAF11, SCAMP4, SCO1, SCOCA, SCP2B, SCUBE2, SDF2L1, SDHC, SDK1A, SDR16C5A, SEC22A, SEC22BA, SEC61A1, SELENOF, SELENOJ, SELENON, SELENOW2A, SEM1, SEMA6D, SENP3B, SENP8, SEPHS2, SETD4, SETD7, SF3B6, SFXN2, SFXN4, SH2D3CA, SH3BGRL3, SIAH2L, SIGMAR1, SIRT5, SIX4B, SKIC8, SKP1, SKP2, SLC10A1, SLC16A12B, SLC16A6B, SLC22A18, SLC25A15B, SLC25A16, SLC25A19, SLC25A1A, SLC25A22, SLC25A26, SLC25A42, SLC2A6, SLC2A8, SLC30A5, SLC35A3B, SLC35C1, SLC40A1, SLC45A4, SLC47A1, SLC51A, SLC5A5, SLC6A15, SLC6A19A.1, SLC7A14A, SLC7A7, SMFN, SMIM19, SMPD5, SMYD4, SNAPC3, SNN, SNRNP25, SNRPA1, SNRPD2, SNRPE, SNX10A, SNX5, SOD2, SOUL4, SOWAHCB, SPAG6, SPATA18, SPCS2, SPDYA, SPEF2, SPG21, SPINT1A, SPINT2, SPNS1, SPRN, SPRY4, SPSB3A, SPTSSA, SRP72, SRPRB, SRSF10B, SRSF2A, SSBP1, SSNA1, ST18 (PMID 28201806)
- STARD3NL, STAT4, STK35L, STK40, STMN1A, STMN1B, STYXL1, SUB1A, SUCLG1, SUFU, SULT2ST2, SUPT4H1, SURF1, SURF4L, SYCE2, SYCP3, SYNCRIPL, SYPL2A, SYT12, SYTL2A, TAF12, TAF1A, TAF1B, TAFAZZIN, TAX1BP3, TBC1D10B, TBC1D32, TBCA, TBL2, TBP, TCEA2, TCF12, TCF25, TCF7L2, TEAD1B, TECTA, TEK, TENT5C, TERB1, TEX261, TEX36, TEX47, TFAM, TFAP2E, TGDS, THAP1, THAP11, THUMPD2, TIMM17A, TIMM23A, TIMM8B, TIMM9, TLCD1, TLCD3BA, TLCD5A, TLR3, TM2D2, TMCC2, TMED10, TMED2, TMEM104, TMEM135, TMEM144B, TMEM167A, TMEM182A, TMEM218, TMEM222B, TMEM229A, TMEM234, TMEM238B, TMEM242, TMEM264, TMEM43, TMEM44, TMEM54A, TMEM60, TMIGD1, TMT1A.1, TMX2B, TMX4, TNFSF10, TNFSF14, TNRC6C1, TNS2A, TOLLIP, TOMM20A, TOMM22, TOR1, TPCN1, TPK1, TRA2A, TRABD, TRAPPC1, TRAPPC2, TRIM35-27, TRIP13, TRMT11, TRPN1, TRUB1, TSC22D1, TSEN2, TSEN34, TSN, TSPAN2A, TSPAN5A, TSPAN7, TTC12, TTC33, TTC39C, TTI1, TTLL2, TTLL3, TTLL9, TTPA, TUBA4L, TUBD1, TUSC2B, UBA5, UBA52, UBALD1A, UBE2G2, UBE2IA, UBE2NB, UBE2T, UCHL1, UEVLD, UGGT2, UPRT, UQCC3, UQCRB, UQCRH, UQCRQ, UROD, USB1, UTP15, VASH2, VEGFAB, VEPH1, VKORC1, VPS11, VPS28, VPS36, VPS37A, VPS9D1, VRK1, VSIG8B, WASF1, WDR36, WDR4, WNT11 (PMID 28201806)
- XBP1, XPNPEP1, XPO5, XYLT2, YDJC, YIF1B, YIPF3, YJU2B, YPEL3, YWHAQA, ZBTB14, ZBTB8OS, ZC3H10, ZCCHC14, ZCCHC9, ZDHHC1, ZDHHC15B, ZDHHC16A, ZDHHC16B, ZDHHC4, ZFAND2A, ZMAT5, ZMYND12, ZNF277, ZNF395, ZNF513, ZNF750, ZP2.3, ZP3C, ZPCX, ZUFSP (PMID 28201806)

Indomethacin results in decreased expression of mRNA:
- ABHD17AB, ACBD5A, ACTA2, ACVR1BB, ADGRB3, AFG3L2, AGPAT2, AKAP8L, ALCAMA, ALG13, ANAPC1, ANGEL2, ANKRD13D, ANKRD52A, ANKS6, ANO5B, AP2B1, AP3D1, APBA1B, ARFGAP2, ARHGAP29B, ARHGEF4, ARVCFA, ATE1, ATF4B, ATOSB, ATP6V0A1A, AZIN1B, BAG4, BCL2L10, BMP2K, BMPR2A, BRD2A, BRD8, BRPF1, BTG1, CABIN1, CAD, CALD1B, CAMK2A, CAPRIN1B, CAPRIN2, CARF, CAST, CAT, CBLB, CBX6B, CC2D1B, CCDC66, CCNF, CCNI, CCSER2A, CDC40, CENPP, CEP152, CEP170AA, CEP85, CKAP5, CLDN11A, CLMP, CLSPN, CNPPD1, CNTNAP5B, COL4A2, COL6A1, COX10, CREBBPA, CRNKL1, CSE1L, CTDSPLB, CWF19L2, CYP2X9, CYTH1A, DAB2IPB, DCAF11, DCAF12, DDI2, DDX1, DENND5A, DIP2BA, DIS3L2, DLG2, DNA2, DNAJC10, DNAJC11A, DNAJC2, DNMT1, DOK1B, DPYSL3, DRC2, DSTYK, DUSP5, DYNC1I1, DZIP1, EEF2K, EEIG1B, EFNA2A, EGFRA, EIF2AK1, EIF4BB, ELF1, ELMO1, EMSY, EOMESA, EP300A, EPG5, EPHA2A, EPS15, ESPL1, ETNK1, EXOC1, EZRB, FAAH2A, FAM110A, FAM193B, FBH1, FBRSL1, FBXL18, FBXW5, FBXW7, FEM1C, FGD, FGFR1A, FLII, FMN2B, FNBP1L, FOSL1A, FOSL2, FOXRED2, FRS2B, FRYB, FRYL, FRZB, FUBP1, GART, GAS6, GATA4, GATM, GIT2B, GJA1B, GLB1, GORASP2, GPC4, GPT, GSS, GTF3C3, GTPBP4, HARS, HECW1B, HIP1 (PMID 28201806)
- HLCS, HLTF, HM13, HSPA4L, HSPB8, HTT, ICAL1, IFT140, IGFBP5B, IGFLR1, IKBKG, IL11A, IL13RA1, IL17RD, ILK, IM, INSRA, INTS1, IQGAP2, IRF6, IRG1L, ISLR2, JAKMIP1, JUN, KANK2, KANSL1L, KARS1, KCND1, KCNN1A, KDM2AB, KDM5BA, KERA, KIF14, KIF21B, KLHL24B, KPNA5, KSR1B, LAPTM4A, LAPTM4B, LARS1B, LEO1, LHFPL6, LHPP, LPAR6A, MAD1L1, MAEA, MAML1, MAP3K4, MAPK7, MARK2A, MAST1A, MASTL, MAT2AL, MCCC1, MDM2, MDM4, ME3, MED16, MEX3B, MFAP3L, MOV10B.1, MPRIP, MTA2, MTR, MYH11A, MYO10, MYO1CB, MYO9AA, MYOF, NAV3, NBEAA, NCBP3, NCDN, NCL, NCOA3, NCOR1, NDEL1A, NDRG3B, NET1, NFE2L2A, NFS1, NINL, NKTR, NOL8, NOP14, NPEPL1, NR4A2B, NRG1, NRM, NUMB, OCLNA, OGT.1, OSBPL11, OSBPL9, OTUD5A, PABPC1A, PAK1, PAPSS1, PBRM1, PBX4, PBXIP1B, PCK1, PCK2, PDE3B, PECAM1, PER1B, PGRMC2, PHC3, PHKA1B, PHLDB2B, PIEZO1, PIKFYVE, PIP4K2AB, PLEKHG5A, PLGRKT, PNCK, PNPLA3, PNRC1, PODXL2, POP1, PPFIA1, PPFIBP1A, PPP1R13L, PPP2R5D, PPP4R1, PRDM10, PRKAR2AA, PRMT8B, PRP19, PRPF40A, PRPF6, PRR12B, PRRX1A, PTPN23A, PTPRFB, PTPRT, PYROXD1, RAD18, RAD23B, RAD54L2, RBM25B, RC3H1A, RDH10A, RFX2, RGS3B, RIOX2, RLIM, RNF19B, RNF24, RORAA (PMID 28201806)
- RRBP1A, RTCB, RTF1, RTKN2, RUFY3, RUNDC3B, RUNX1T1, S1PR2, SAFB, SAP130A, SASH3, SASS6, SB, SBF1, SCAF4A, SCARA3, SCG3, SCLT1, SCYL1, SDCCAG8, SEC16A, SEC23B, SEC24A, SEPTIN7B, SETBP1, SF3B2, SFI1, SGK1, SGSM3, SH2D3CA, SHDB, SIRT1, SLAIN2, SLC18A2, SLC25A29, SLC27A4, SLC4A7, SLC71A1-2, SLKA, SMAD3B, SMAD6B, SMARCD3B, SMC3, SMEK1, SMPD1, SNX13, SNX2, SPON1B, SPOPLA, SREBF1, ST3GAL5, ST6GAL2A, STMN4, STOX2A, STRBP, STRN, STXBP2, SUPT16H, SYT2A, SYT4, SYVN1, TAB3, TAF6L, TCF20, TCF3B, TCHP, TCIRG1B, TIAM1A, TIPARP, TJP3, TM9SF1, TMCC1B, TMEM147, TMEM169B, TMEM192, TMPRSS2, TNFRSF19, TNKSB, TNNT2A, TOX4A, TPRB, TRAF4B, TRAK2, TRAM1, TRMT2A, TTLL7, TTYH2, UFL1, UHRF1, USP10, USP36, USP8, UTP18, UVSSA, VCP, VPS11, VPS26C, WBP2NL, WDR44, WDR62, WT1B, XPO6, XPO7, YBX1, YLPM1, YTHDF2, ZBTB20, ZBTB8A, ZC3H11A, ZCCHC24, ZDHHC13, ZER1, ZFYVE28, ZMP:0000001200, ZNF142, ZNF207B, ZNF281B, ZNF438, ZNF598, ZNF687B, ZNF76 (PMID 28201806)

Effects on cell and tissue processes:
- Indomethacin results in increased negative regulation of prostaglandin biosynthetic process, in Ovary (PMID 28201806)
